Possible Homo sapiens genes, matched automatically to the figure's text: NFKBIA, NFKB1, BRCA1

Caption: Biological networks according to IPA of 1370 genes related to HNSCC. (A) The canonical pathway ‘Molecular mechanisms of cancer’ and the growing picture of molecular mechanisms in HNSCC: receptor signaling pathways are induced by hormone, growth factors, extracellular matrix proteins or cytokines, leading to the activation of different cytoplasmatic effectors and transcription factors, and promoting cell cycle regulation, DNA repair, apoptosis, and cell survival and proliferation. (B) Beta-estradiol as an upstream regulator in head and neck tumorigenesis: network enriched in transcription factors/regulators (ESR1 and 2, JUN, TP53, NFKB1, RELA, STAT1 and 3, SP1), signal transducers (SMAD3 and 4), DNA repair protein (BRCA1) and proinflammatory cytokines (IL6, TGFB1, TNF) identified by the present study. Solid arrows = known interactions; dotted arrows = indirect interactions; inverted triangle = kinase; double circle = complex; circle, ellipse, diamond or square = other; filled shapes = genes from our list; nonfilled shapes = genes that are part of the network but not part of the list.
Paper: HNdb: an integrated database of gene and protein information on head and neck squamous cell carcinoma. Tiago Henrique, et al. Database (Oxford). 2016;2016:baw026. PMC4806539, F2
Pathway figure: Biological networks according to IPA of 1370 genes related to HNSCC
